Causal activity model. Organism: Homo sapiens, Vaccinia virus WR.

1. RNA binding, enabled by OPG065 [direct assay: PMID 34192517]
   occurs in: cytoplasm [PMID 34192517]
   part of: symbiont-mediated evasion of host immune response [PMID 34192517]
   directly negatively regulates (-) step 2 (ZBP1 RNA binding) [direct assay: PMID 34192517]
2. RNA binding, enabled by ZBP1 [direct assay: PMID 34192517]
   input: RIPK3 [PMID 19590578]
   occurs in: cytoplasm [PMID 34192517]
   part of: antiviral innate immune response [PMID 34192517]
   directly positively regulates (+) step 3 (RIPK3 protein serine/threonine kinase activity) [direct assay: PMID 34192517]
3. protein serine/threonine kinase activity, enabled by RIPK3 [direct assay: PMID 19524513]
   input: MLKL [PMID 35739084]
   occurs in: nucleus [PMID 30271893]
   part of: necroptotic signaling pathway [PMID 22265413]
   is causally upstream of, positive effect (+) step 4 (MLKL protein serine/threonine kinase activity) [direct assay: PMID 19524513]
4. protein serine/threonine kinase activity, enabled by MLKL [biological aspect of ancestor: GO_REF:0000033]
   occurs in: plasma membrane [PMID 24316671]
   part of: execution phase of necroptosis [PMID 24316671]

Gene products: MLKL, OPG065, RIPK3, ZBP1

Model: Poxvirus-OPG065 inhibition of ZBP1-mediated necroptosis (Human-Poxvirus)